Caption: Summary of the strategy of MAH related to mucosal epithelial cell adhesion and invasion. (A) Biofilm formation and eDNA export, which greatly contributes to colonization, persistence and drug resistance, are important survival strategies for MAH. MAH lipoprotein (LprB) and GPL-related genes are involved in biofilm formation, and biofilms are involved in adhesion to mucosal epithelium and non-biological surfaces including PVC pipes, shower heads, and hot tubs. (B) MAH binds to host proteins such as vimentin, and attaches to epithelial cells, and planktonic bacteria are rapidly recruited to form microaggregates. Furthermore, the MAH microaggregates interact with the host protein filamin A through MIP-1 and further manipulate the host cytoskeleton to efficiently invade the host epithelium. (C) MAH can effectively invade mucosal epithelial cells by cytoskeletal rearrangement of host cells by activating the Cdc42 signaling pathway by fadD2, cipA, and other downstream transcriptional regulators. CipA, a domain similar to the PXXP motif of the human piccolo protein; eDNA, extracellular DNA; Fad2, fatty acyl coenzyme A synthase; GPL, glycopeptidolipid; LrpB, leucine-responsive regulatory protein B; MBP-1, microaggregate binding protein 1; MIP-1, microaggregate invasion Protein-1.
Paper: Genetic Involvement of Mycobacterium avium Complex in the Regulation and Manipulation of Innate Immune Functions of Host Cells. Min-Kyoung Shin, et al. Int J Mol Sci. 2021 Mar;22(6):3011. PMC8000623, F1
Pathway figure: Summary of the strategy of MAH related to mucosal epithelial cell adhesion and invasion
